Regulon: NrtR regulon
Organism: Streptococcus gordonii str. Challis substr. CH1
Source: RegPrecise 3
Regulator type: Transcription factor
Regulation mode: repressor
Size: 3 genes in 1 operons
Method: comparative genomics reconstruction; positions are relative to the first gene's start codon
Biological process: NAD biosynthesis
Effector: Adenosine diphosphate ribose
Regulator family: NrtR
Regulator locus tag: SGO_1995
Regulog: NrtR - Streptococcaceae

Regulated operons:
Operon nadR-pnuC-nrtR
  Sites: ATATTTGAGTTTAAAAATATT at -121 (score 4.7); ATAGTTTATAATAAAAACATA at -60 (score 7.2)
  nadR (SGO_1997): Nicotinamide-nucleotide adenylyltransferase, NadR family (EC 2.7.7.1) / Ribosylnicotinamide kinase (EC 2.7.1.22)
  pnuC (SGO_1996): Ribosyl nicotinamide transporter, PnuC-like
  nrtR (SGO_1995): NAD biosynthesis transcriptional regulator NrtR, NrtR family
